Reaction: sn-glycero-3-phospho-(1'-rac-glycerol) (MNXM1106891) + acyl phosphatidylglycerol tetradecanoyl (MNXM7018) = Phosphatidylglycerol ditetradecanoyl (MNXM145672) + 2-Acyl-sn-glycero-3-phosphoglycerol tetradecanoyl (MNXM146503)
Not balanced or not checked.

The same reaction in each source database:
- ModelSEED: 2-Acyl-sn-glycero-3-phosphoglycerol tetradecanoyl + Phosphatidylglycerol ditetradecanoyl = Glycerophosphoglycerol + acyl phosphatidylglycerol tetradecanoyl

Names: Lysophospholipase L2 (acyltransferase, 2-acyl-glycerophosphoglycerol, n-C14:0); LPLIPAL2ATG140

Source identifiers: ModelSEED rxn08832
MetaNetX MNXR135874
